RPS11P5 (Homo sapiens): relations recorded in Comparative Toxicogenomics Database

RPS11P5 is affected by temozolomide [PMID 31758290].